UDP-N-acetyl-alpha-D-glucosamine biosynthesis in Helicobacter acinonychis (strain Sheeba)

Class: Nucleotide-sugar biosynthesis

Sub-pathway: N-acetyl-alpha-D-glucosamine 1-phosphate from alpha-D-glucosamine 6-phosphate (route II)
Step 2 of 2: Bifunctional protein GlmU, gene glmU (Hac_0863), UniProt Q17XI1, EC 2.7.7.23, 2.3.1.157
  alpha-D-glucosamine 1-phosphate + acetyl-CoA = N-acetyl-alpha-D-glucosamine 1-phosphate + CoA + H(+) [RHEA:13725]
  N-acetyl-alpha-D-glucosamine 1-phosphate + UTP + H(+) = UDP-N-acetyl-alpha-D-glucosamine + diphosphate [RHEA:13509]
  Cofactors: Mg(2+)
  Location: Cytoplasm
  Evidence for the pathway: by sequence model

Sub-pathway: UDP-N-acetyl-alpha-D-glucosamine from N-acetyl-alpha-D-glucosamine 1-phosphate
Step 1 of 1: Bifunctional protein GlmU, gene glmU (Hac_0863), UniProt Q17XI1, EC 2.7.7.23, 2.3.1.157
  alpha-D-glucosamine 1-phosphate + acetyl-CoA = N-acetyl-alpha-D-glucosamine 1-phosphate + CoA + H(+) [RHEA:13725]
  N-acetyl-alpha-D-glucosamine 1-phosphate + UTP + H(+) = UDP-N-acetyl-alpha-D-glucosamine + diphosphate [RHEA:13509]
  Cofactors: Mg(2+)
  Location: Cytoplasm
  Function: Catalyzes the last two sequential reactions in the de novo biosynthetic pathway for UDP-N-acetylglucosamine (UDP-GlcNAc). The C-terminal domain catalyzes the transfer of acetyl group from acetyl coenzyme A to glucosamine-1-phosphate (GlcN-1-P) to produce N-acetylglucosamine-1-phosphate (GlcNAc-1-P), which is converted into UDP-GlcNAc by the transfer of uridine 5-monophosphate (from uridine 5-triphosphate), a reaction catalyzed by the N-terminal domain.
  Evidence for the pathway: by sequence model
